A lipid-related gene of Homo sapiens (LIPID MAPS Proteome Database).

GO process: pattern specification process (IEA); spinal cord motor neuron differentiation (ISS)
GO component: anchored component of membrane (IEA); plasma membrane (IEA)
Domains: Concanavalin A-like lectin/glucanase domain; Fibronectin type III; Immunoglobulin I-set; Immunoglobulin subtype; Immunoglobulin subtype 2; Immunoglobulin-like domain; Immunoglobulin-like fold; MAM domain

Name of this entry: MDGA2, MAM domain containing glycosylphosphatidylinositol anchor 2 (Homo sapiens).